A human signalling or metabolic network element (an asterisk marks a variant)

Definition:
PI -- PI3KC3-C1 -> PI3P -> (WIPI,ZFYVE1)

Steps:
Step 1: PI (1-Phosphatidyl-D-myo-inositol) is converted or moved to PI3P (1-Phosphatidyl-1D-myo-inositol 3-phosphate) by PI3KC3-C1 (BECN1+PIK3C3+PIK3R4+NRBF2+ATG14).
Step 2: PI3P activates (WIPI,ZFYVE1) (((WIPI1, WIPI2, WDR45, WDR45B), ZFYVE1)).

Metabolites:
  1-Phosphatidyl-D-myo-inositol (C01194)
  1-Phosphatidyl-1D-myo-inositol 3-phosphate (C04549)

Genes:
  BECN1; beclin 1 (GeneID 8678)
  PIK3C3; phosphatidylinositol 3-kinase catalytic subunit type 3 (GeneID 5289)
  PIK3R4; phosphoinositide-3-kinase regulatory subunit 4 (GeneID 30849)
  NRBF2; nuclear receptor binding factor 2 (GeneID 29982)
  ATG14; autophagy related 14 (GeneID 22863)
  WIPI1; WD repeat domain, phosphoinositide interacting 1 (GeneID 55062)
  WIPI2; WD repeat domain, phosphoinositide interacting 2 (GeneID 26100)
  WDR45; WD repeat domain 45 (GeneID 11152)
  WDR45B; WD repeat domain 45B (GeneID 56270)
  ZFYVE1; zinc finger FYVE-type containing 1 (GeneID 53349)

This network is Autophagy-vesicle nucleation/elongation/maturation, PI3P synthesis by PI3KC3-C1.
KEGG network element N01715, Homo sapiens
Type: Reference

Network maps:
  Autophagy (nt06532)

Pathways:
  Autophagy - animal (hsa04140)

References:
  Kim KH and Lee MS. Autophagy--a key player in cellular and body metabolism. Nat Rev Endocrinol 10:322-37 (2014) doi:10.1038/nrendo.2014.35
  Russell RC et al. Autophagy regulation by nutrient signaling. Cell Res 24:42-57 (2014) doi:10.1038/cr.2013.166
  Vincent O et al. The WIPI Gene Family and Neurodegenerative Diseases: Insights From Yeast and Dictyostelium Models. Front Cell Dev Biol 9:737071 (2021) doi:10.3389/fcell.2021.737071
